Organism: Escherichia coli O139:H28 (strain E24377A / ETEC)

Sub-pathway: pyridoxal 5'-phosphate from pyridoxal
Step 1 of 1: Pyridoxine/pyridoxal/pyridoxamine kinase, gene pdxK (EcE24377A_2705), UniProt A7ZPL9, EC 2.7.1.35
  pyridoxal + ATP = pyridoxal 5'-phosphate + ADP + H(+) [RHEA:10224]
  pyridoxine + ATP = pyridoxine 5'-phosphate + ADP + H(+) [RHEA:25108]
  pyridoxamine + ATP = pyridoxamine 5'-phosphate + ADP + H(+) [RHEA:25104]
  Cofactors: Mg(2+)
  Function: B6-vitamer kinase involved in the salvage pathway of pyridoxal 5'-phosphate (PLP). Catalyzes the phosphorylation of pyridoxine (PN), pyridoxal (PL), and pyridoxamine (PM), forming their respective 5'-phosphorylated esters, i.e. PNP, PLP and PMP.
  Evidence for the pathway: by sequence model

Sub-pathway: pyridoxamine 5'-phosphate from pyridoxamine
Step 1 of 1: Pyridoxine/pyridoxal/pyridoxamine kinase, gene pdxK (EcE24377A_2705), UniProt A7ZPL9, EC 2.7.1.35
  pyridoxal + ATP = pyridoxal 5'-phosphate + ADP + H(+) [RHEA:10224]
  pyridoxine + ATP = pyridoxine 5'-phosphate + ADP + H(+) [RHEA:25108]
  pyridoxamine + ATP = pyridoxamine 5'-phosphate + ADP + H(+) [RHEA:25104]
  Cofactors: Mg(2+)
  Evidence for the pathway: by sequence model

Sub-pathway: pyridoxal 5'-phosphate from pyridoxamine 5'-phosphate
Step 1 of 1: Pyridoxine/pyridoxamine 5'-phosphate oxidase, gene pdxH (EcE24377A_1848), UniProt A7ZMA0, EC 1.4.3.5
  pyridoxamine 5'-phosphate + O2 + H2O = pyridoxal 5'-phosphate + H2O2 + NH4(+) [RHEA:15817]
  pyridoxine 5'-phosphate + O2 = pyridoxal 5'-phosphate + H2O2 [RHEA:15149]
  Cofactors: FMN
  Function: Catalyzes the oxidation of either pyridoxine 5'-phosphate (PNP) or pyridoxamine 5'-phosphate (PMP) into pyridoxal 5'-phosphate (PLP).
  Evidence for the pathway: by sequence model

Sub-pathway: pyridoxine 5'-phosphate from pyridoxine
Step 1 of 1: Pyridoxine/pyridoxal/pyridoxamine kinase, gene pdxK (EcE24377A_2705), UniProt A7ZPL9, EC 2.7.1.35
  pyridoxal + ATP = pyridoxal 5'-phosphate + ADP + H(+) [RHEA:10224]
  pyridoxine + ATP = pyridoxine 5'-phosphate + ADP + H(+) [RHEA:25108]
  pyridoxamine + ATP = pyridoxamine 5'-phosphate + ADP + H(+) [RHEA:25104]
  Cofactors: Mg(2+)
  Evidence for the pathway: by sequence model

Sub-pathway: pyridoxal 5'-phosphate from pyridoxine 5'-phosphate
Step 1 of 1: Pyridoxine/pyridoxamine 5'-phosphate oxidase, gene pdxH (EcE24377A_1848), UniProt A7ZMA0, EC 1.4.3.5
  pyridoxamine 5'-phosphate + O2 + H2O = pyridoxal 5'-phosphate + H2O2 + NH4(+) [RHEA:15817]
  pyridoxine 5'-phosphate + O2 = pyridoxal 5'-phosphate + H2O2 [RHEA:15149]
  Cofactors: FMN
  Function: Catalyzes the oxidation of either pyridoxine 5'-phosphate (PNP) or pyridoxamine 5'-phosphate (PMP) into pyridoxal 5'-phosphate (PLP).
  Evidence for the pathway: by sequence model

Pathway: pyridoxal 5'-phosphate salvage (cofactor metabolism) in Escherichia coli O139:H28 (strain E24377A / ETEC).
